Indirubin E804
Mus musculus, Comparative Toxicogenomics Database, MeSH C509867

Indirubin E804 results in increased expression of mRNA:
- Anxa5, Bax, Casp1, Casp8, Ccl4, Ccng1, Csf2, Cyp1a1, Egr1, Fmo4, Gsr, Hmox1, Il1a, Il6, Mdm2, Mif, Nfkb1, Nos2, Polr2k, Por, Sod1 (PMID 23107598)

Indirubin E804 results in decreased expression of mRNA:
- Bcl2l1, Ccnc, Ccnd1, Cdkn1a, Cxcl10, E2f1, Fmo5, Gpx1, Gstm1, Il1b, Mt2, Nfkbia, Pcna, Sod2, Tnfrsf1a, Trp53 (PMID 23107598)

Interactions in context:
- Indirubin E804 inhibits the reaction [Lipopolysaccharides results in increased expression of ANXA5 mRNA] (PMID 23107598)
- Lipopolysaccharides inhibits the reaction [Indirubin E804 results in increased expression of ANXA5 mRNA] (PMID 23107598)
- Lipopolysaccharides inhibits the reaction [Indirubin E804 results in increased expression of BAX mRNA] (PMID 23107598)
- Indirubin E804 inhibits the reaction [Lipopolysaccharides results in increased expression of BCL2L1 mRNA] (PMID 23107598)
- Lipopolysaccharides promotes the reaction [Indirubin E804 results in decreased expression of BCL2L1 mRNA] (PMID 23107598)
- Indirubin E804 inhibits the reaction [Lipopolysaccharides results in increased expression of CASP1 mRNA] (PMID 23107598)
- Lipopolysaccharides inhibits the reaction [Indirubin E804 results in increased expression of CASP1 mRNA] (PMID 23107598)
- Indirubin E804 inhibits the reaction [Lipopolysaccharides results in increased expression of CASP8 mRNA] (PMID 23107598)
- Lipopolysaccharides inhibits the reaction [Indirubin E804 results in increased expression of CASP8 mRNA] (PMID 23107598)
- Indirubin E804 inhibits the reaction [Lipopolysaccharides results in increased expression of CCL4 mRNA] (PMID 23107598)
- Lipopolysaccharides inhibits the reaction [Indirubin E804 results in increased expression of CCL4 mRNA] (PMID 23107598)
- Lipopolysaccharides promotes the reaction [Indirubin E804 results in decreased expression of CCNC mRNA] (PMID 23107598)
- Lipopolysaccharides inhibits the reaction [Indirubin E804 results in decreased expression of CCND1 mRNA] (PMID 23107598)
- Lipopolysaccharides inhibits the reaction [Indirubin E804 results in increased expression of CCNG1 mRNA] (PMID 23107598)
- Lipopolysaccharides inhibits the reaction [Indirubin E804 results in decreased expression of CDKN1A mRNA] (PMID 23107598)
- Indirubin E804 inhibits the reaction [Lipopolysaccharides results in increased expression of CSF2 mRNA] (PMID 23107598)
- Lipopolysaccharides inhibits the reaction [Indirubin E804 results in increased expression of CSF2 mRNA] (PMID 23107598)
- Indirubin E804 inhibits the reaction [Lipopolysaccharides results in increased expression of CXCL10 mRNA] (PMID 23107598)
- Lipopolysaccharides promotes the reaction [Indirubin E804 results in decreased expression of CXCL10 mRNA] (PMID 23107598)
- Lipopolysaccharides promotes the reaction [Indirubin E804 results in decreased expression of E2F1 mRNA] (PMID 23107598)
- Indirubin E804 inhibits the reaction [Lipopolysaccharides results in increased expression of EGR1 mRNA] (PMID 23107598)
- Lipopolysaccharides inhibits the reaction [Indirubin E804 results in increased expression of EGR1 mRNA] (PMID 23107598)
- Indirubin E804 inhibits the reaction [Lipopolysaccharides results in increased expression of FMO4 mRNA] (PMID 23107598)
- Lipopolysaccharides inhibits the reaction [Indirubin E804 results in increased expression of FMO4 mRNA] (PMID 23107598)
- Lipopolysaccharides inhibits the reaction [Indirubin E804 results in decreased expression of FMO5 mRNA] (PMID 23107598)
- Lipopolysaccharides inhibits the reaction [Indirubin E804 results in decreased expression of GPX1 mRNA] (PMID 23107598)
- Lipopolysaccharides inhibits the reaction [Indirubin E804 results in decreased expression of GSTM1 mRNA] (PMID 23107598)
- Lipopolysaccharides promotes the reaction [Indirubin E804 results in increased expression of HMOX1 mRNA] (PMID 23107598)
- Indirubin E804 inhibits the reaction [Lipopolysaccharides results in increased expression of IL10 mRNA] (PMID 23107598)
- Indirubin E804 inhibits the reaction [Lipopolysaccharides results in increased secretion of IL10 protein] (PMID 23107598)
- [Lipopolysaccharides co-treated with Indirubin E804] results in decreased expression of IL18 mRNA (PMID 23107598)
- Indirubin E804 inhibits the reaction [Lipopolysaccharides results in increased expression of IL1A mRNA] (PMID 23107598)
- Lipopolysaccharides inhibits the reaction [Indirubin E804 results in increased expression of IL1A mRNA] (PMID 23107598)
- Indirubin E804 inhibits the reaction [Lipopolysaccharides results in increased expression of IL1B mRNA] (PMID 23107598)
- Indirubin E804 inhibits the reaction [Lipopolysaccharides results in increased expression of IL6 mRNA] (PMID 23107598)
- Indirubin E804 inhibits the reaction [Lipopolysaccharides results in increased secretion of IL6 protein] (PMID 23107598)
- Lipopolysaccharides inhibits the reaction [Indirubin E804 results in increased expression of IL6 mRNA] (PMID 23107598)
- Indirubin E804 inhibits the reaction [Lipopolysaccharides results in increased expression of MDM2 mRNA] (PMID 23107598)
- Indirubin E804 inhibits the reaction [Lipopolysaccharides results in increased expression of MIF mRNA] (PMID 23107598)
- Lipopolysaccharides inhibits the reaction [Indirubin E804 results in increased expression of MIF mRNA] (PMID 23107598)
- Indirubin E804 inhibits the reaction [Lipopolysaccharides results in increased expression of MT2 mRNA] (PMID 23107598)
- Indirubin E804 inhibits the reaction [Lipopolysaccharides results in increased expression of NFKB1 mRNA] (PMID 23107598)
- Lipopolysaccharides inhibits the reaction [Indirubin E804 results in increased expression of NFKB1 mRNA] (PMID 23107598)
- Indirubin E804 inhibits the reaction [Lipopolysaccharides results in increased expression of NFKBIA mRNA] (PMID 23107598)
- Lipopolysaccharides inhibits the reaction [Indirubin E804 results in decreased expression of NFKBIA mRNA] (PMID 23107598)
- Indirubin E804 inhibits the reaction [Lipopolysaccharides results in increased expression of and results in increased activity of NOS2 protein] (PMID 23107598)
- Indirubin E804 inhibits the reaction [Lipopolysaccharides results in increased expression of NOS2 mRNA] (PMID 23107598)
- Lipopolysaccharides inhibits the reaction [Indirubin E804 results in increased expression of NOS2 mRNA] (PMID 23107598)
- Indirubin E804 inhibits the reaction [Lipopolysaccharides results in increased expression of PCNA mRNA] (PMID 23107598)
- Lipopolysaccharides inhibits the reaction [Indirubin E804 results in increased expression of POLR2K mRNA] (PMID 23107598)
- Indirubin E804 inhibits the reaction [Lipopolysaccharides results in increased expression of PTGS2 mRNA] (PMID 23107598)
- Indirubin E804 inhibits the reaction [Lipopolysaccharides results in increased expression of PTGS2 protein] (PMID 23107598)
- Indirubin E804 inhibits the reaction [Lipopolysaccharides results in increased expression of SOD1 mRNA] (PMID 23107598)
- Lipopolysaccharides inhibits the reaction [Indirubin E804 results in increased expression of SOD1 mRNA] (PMID 23107598)
- Indirubin E804 inhibits the reaction [Lipopolysaccharides results in increased expression of SOD2 mRNA] (PMID 23107598)
- Lipopolysaccharides inhibits the reaction [Indirubin E804 results in decreased expression of SOD2 mRNA] (PMID 23107598)
- Lipopolysaccharides inhibits the reaction [Indirubin E804 results in decreased expression of TNFRSF1A mRNA] (PMID 23107598)
- Lipopolysaccharides inhibits the reaction [Indirubin E804 results in decreased expression of TRP53 mRNA] (PMID 23107598)
